Possible Homo sapiens genes, matched automatically to the figure's text: MST1, SAV1, PTPN14, LATS1, LATS2, NF2, GNAQ, GNA11

Caption: Mutations of Hippo pathway components have been identified in many human diseases, including cancer (highlighted in blue dialogue balloons) and other non-cancer diseases (highlighted in yellow dialogue balloons). The dialogue balloons also point to the specific Hippo pathway components whose mutations are associated with the indicated diseases.
Paper: The Hippo Signaling Pathway in Development and Disease. Yonggang Zheng, et al. Dev Cell. ;50(3):264-282. PMC6748048, F4
Pathway figure: Hippo Pathway Mutations in Human Diseases
